Reaction: CTP + N-Acetylneuraminate <-> Diphosphate + CMP-N-acetylneuraminate (SABIO-RK)

Mus musculus: N-acylneuraminate cytidylyltransferase (EC 2.7.7.43), Cmas (Q99KK2). Source: Molecular cloning of a unique CMP-sialic acid synthetase that effectively utilizes both deaminoneuraminic acid (KDN) and N-acetylneuraminic acid (Neu5Ac) as substrates (PMID 11479279).
  N-Acetylneuraminate + CTP => CMP-N-acetylneuraminate + Diphosphate; rate law Michaelis-Menten; recombinant; pH 9, 37 °C; concentration(unknown compound) 0.012 mg/ml, Vmax/Km(N-Acetylneuraminate) 0.05833 ± 0.0035 s^-1, Vmax 1.483e-05 ± 1.5e-06 M s^-1, concentration(N-Acetylneuraminate) 0.00025 to 0.002 M, concentration(CTP) 0.005 M, Km(N-Acetylneuraminate) 0.00026 ± 4e-05 M
Oncorhynchus mykiss: N-acylneuraminate cytidylyltransferase (EC 2.7.7.43), cmas (Q90WG6). Source: Molecular cloning of a unique CMP-sialic acid synthetase that effectively utilizes both deaminoneuraminic acid (KDN) and N-acetylneuraminic acid (Neu5Ac) as substrates (PMID 11479279).
  CTP + N-Acetylneuraminate => CMP-N-acetylneuraminate + Diphosphate; rate law Michaelis-Menten; recombinant; pH 9, 25 °C; concentration(CTP) 0.005 M, concentration(unknown compound) 0.001 mg/ml, Vmax 3.167e-05 ± 8.167e-06 M s^-1, Km(N-Acetylneuraminate) 0.0028 ± 0.00076 M, Vmax/Km(N-Acetylneuraminate) 0.01133 ± 0.0003333 s^-1, concentration(N-Acetylneuraminate) 0.00025 to 0.002 M
Oncorhynchus mykiss: N-acylneuraminate cytidylyltransferase (EC 2.7.7.43), cmas (Q90WG6). Source: Synthesis of CMP-deaminoneuraminic acid (CMP-KDN) using the CTP:CMP-3-deoxynonulosonate cytidylyltransferase from rainbow trout testis. Identification and characterization of a CMP-KDN synthetase (PMID 8381411).
  N-Acetylneuraminate + CTP => Diphosphate + CMP-N-acetylneuraminate; tissue testis; cofactor Mg2+; rate law Michaelis-Menten; pH 9, 25 °C; concentration(Mg2+) 0.025 M, Vmax 2.833e-07 M s^-1, concentration(CTP) 0.0096 M, Km(N-Acetylneuraminate) 0.0074 M, Vmax/Km(N-Acetylneuraminate) 3.833e-05 s^-1
  CTP + N-Acetylneuraminate => CMP-N-acetylneuraminate + Diphosphate; tissue testis; rate law Michaelis-Menten; pH 9, 25 °C; concentration(N-Acetylneuraminate) 0.0045 M, Km(CTP) 0.0027 M, Vmax 2.167e-07 M s^-1, concentration(Mg2+) 0.025 M
Rattus norvegicus: N-acylneuraminate cytidylyltransferase (EC 2.7.7.43).
  N-Acetylneuraminate + CTP => Diphosphate + CMP-N-acetylneuraminate; rate law Michaelis-Menten; pH 8, 37 °C; concentration(N-Acetylneuraminate) 0.005 M, concentration(CTP) 0 to 0.02 M, Km(CTP) 0.00154 M, Vmax 3.333e-05 mol s^-1 g^-1
  CTP + N-Acetylneuraminate => CMP-N-acetylneuraminate + Diphosphate; rate law Michaelis-Menten; pH 8, 37 °C; Km(N-Acetylneuraminate) 0.00133 M, concentration(CTP) 0.003 M, concentration(N-Acetylneuraminate) 0 to 0.02 M, Vmax 3.333e-05 mol s^-1 g^-1